Possible Homo sapiens genes, matched automatically to the figure's text: SRC, BACH1, SOCS3, JAK2, STAT3, MCL1

Caption: CXCR3 signal pathways
Paper: CXCR3 inhibitors for therapeutic interventions: current status and perspectives. Rongrong Huo, et al. Front Pharmacol. 2025;16(NA). PMC12331677, F2
Pathway figure: CXCR3 inhibitors for therapeutic interventions: current status and perspectives
